# gamma-sarcoglycan
KEGG ortholog K12564
Symbol: SGCG

Pathways:
* Cytoskeleton in muscle cells (map04820)
* Hypertrophic cardiomyopathy (map05410)
* Arrhythmogenic right ventricular cardiomyopathy (map05412)
* Dilated cardiomyopathy (map05414)
* Viral myocarditis (map05416)

Diseases:
* Sarcoglycanopathies (H00565)
* Limb-girdle muscular dystrophy (H00593)

Genes in model organisms:
* Homo sapiens (human): SGCG
* Mus musculus (house mouse): Sgcg
* Rattus norvegicus (rat): Sgcg
* Danio rerio (zebrafish): sgcg

References:
* Noguchi S et al. Mutations in the dystrophin-associated protein gamma-sarcoglycan in chromosome 13 muscular dystrophy. Science 270:819-22 (1995) PMID:7481775
